Butanoate metabolism in Paracidovorax citrulli (strain AAC00-1) (Acidovorax citrulli)

Class: Lipid metabolism

Member: D-(-)-3-hydroxybutyrate oligomer hydrolase, gene Aave_3005, UniProt A1TRI4, EC 3.1.1.22
  (3R)-hydroxybutanoate dimer + H2O = 2 (R)-3-hydroxybutanoate + H(+) [RHEA:10172]
  Location: Secreted
  Function: Participates in the degradation of poly-3-hydroxybutyrate (PHB). It works downstream of poly(3-hydroxybutyrate) depolymerase, hydrolyzing D(-)-3-hydroxybutyrate oligomers of various length (3HB-oligomers) into 3HB-monomers.
  Evidence for the pathway: by sequence model
